Increase, Ovarian somatic cell apoptosis (F3) leads to Increase, Ovarian follicle breakdown (F3)
Key event relationship 2117, AOP-Wiki
Upstream event: Increase, Ovarian somatic cell apoptosis (F3)
Downstream event: Increase, Ovarian follicle breakdown (F3)

Part of:
- DNA methyltransferase inhibition leading to transgenerational effects (2) (AOP 341)